An enzyme

## Reaction
(1) an acyl-CoA + L-tryptophan = an N-acyl-L-tryptophan + CoA
(2) an acyl-CoA + L-tyrosine = an N-acyl-L-tyrosine + CoA
(3) an acyl-CoA + L-phenylalanine = an N-acyl-L-phenylalanine + CoA

## Reactions in KEGG
Acyl-CoA + L-Tyrosine <=> N-Acyl-L-tyrosine + CoA (R13677)
Acyl-CoA + L-Tryptophan <=> N-Acyl-L-tryptophan + CoA (R13676)

## Substrates
acyl-CoA; L-tryptophan; L-tyrosine; L-phenylalanine

## Products
N-acyl-L-tryptophan; CoA; N-acyl-L-tyrosine; N-acyl-L-phenylalanine

This enzyme is aromatic amino acid N-acyltransferase.
EC 2.3.1.339
Class: Transferases > Acyltransferases > Transferring groups other than aminoacyl groups
Systematic name: acyl-CoA:aromatic amino acid N-acetyltransferase
Also called: tyzA (gene name); oxzA (gene name); trzA (gene name)

## Comment
The enzyme catalyses the first step in the biosynthesis of oxazolone compounds (phenazolones, tyrazolones, and tryptazolones), which have been reported from Gram-negative as well as Gram-positive bacteria. The enzymes from different organisms have different specificity for the amino acid substrate, as well as for the length of the acyl-CoA tail.

## Orthologs
aromatic amino acid N-acyltransferase (tyzA, K29110)
aromatic amino acid N-acyltransferase (trzA, K29111)
aromatic amino acid N-acyltransferase (oxzA, K29112)

## History
EC 2.3.1.339 created 2026

## References
de Rond T et al. Co-occurrence of enzyme domains guides the discovery of an oxazolone synthetase. Nat Chem Biol 17:794-799 (2021) PMID:34099916
Grigg JC et al. Deciphering the biosynthesis of a novel lipid in Mycobacterium tuberculosis expands the known roles of the nitroreductase superfamily. J Biol Chem 299:104924 (2023) PMID:37328106
Kleetz J et al. The biosynthesis of N-acylated tryptazolone in Mycobacterium tuberculosis and related bacteria. J Biol Chem 302:111079 (2026) PMID:41429352
